Four flux sensors of the in silico cell
Bacterial adaptation through distributed sensing of metabolic fluxes. Oliver Kotte, et al. Mol Syst Biol. 2010;6:355-355. PMC2858440, F5

The four flux sensors of the in silico cell. The four flux-signaling metabolites are established through enzyme kinetics and regulations that realize the motifs ‘pathway usage' and ‘flux direction.' The simulated dependencies of the flux-signaling metabolites on the fluxes they measure show that these metabolites exhibit markedly distinct levels not only for balanced growth (filled dots), but also for up to 80% lower glucose (regular lines) or acetate (dashed lines) uptake rates. The levels of these metabolites thus report extracellular glucose and acetate. These distinct metabolite levels propagate into distinct activities of their target TFs, which adjusts the transcriptional regulation exerted by these TFs to the present carbon sources.

Possible Homo sapiens genes, matched automatically to the figure's text: PTS, FAP, IGH, CRP, CRAT
